# Semaphorins
Organism: Homo sapiens
Source: HGNC, mainclass

Members (20):
- SEMA3A, SEMA3B, SEMA3C, SEMA3D, SEMA3E, SEMA3F, SEMA3G, SEMA4A, SEMA4B, SEMA4C, SEMA4D, SEMA4F, SEMA4G, SEMA5A, SEMA5B, SEMA6A, SEMA6B, SEMA6C, SEMA6D, SEMA7A